Glutamates
Pimephales promelas, Comparative Toxicogenomics Database, MeSH D005971

Effects on cell and tissue processes:
- [N-(1,3-dimethylbutyl)-N'-phenyl-p-phenylenediamine quinone affects amino acid metabolic process] which results in increased abundance of Glutamates, in Liver (PMID 37451416)
